A KEGG ortholog group

[Pathways]
ABC transporters (map02010)
Staphylococcus aureus infection (map05150)

[Functional classification]
KEGG Orthology (KO) > Brite Hierarchies > Protein families: signaling and cellular processes > Transporters
KEGG Orthology (KO) > Brite Hierarchies > Protein families: signaling and cellular processes > Cilium and associated proteins
Transporters > Other transporters > Pores ion channels
Cilium and associated proteins > Motile cilia and associated proteins > Sperm associated proteins

The ortholog described above: beta-defensin 1
KEGG ortholog K23125
Symbol: DEFB1

[Genes in model organisms]
Homo sapiens (human): DEFB1
Mus musculus (house mouse): Defb1, Defb2, Defb9, Defb11, Defb10, Defb37, Defb38, Defb39, Defb40
Rattus norvegicus (rat): Defb11, Defb2, Defb9, Defb10, Defb40, Defb39, Defb37, Defb38, Defb1

[Cross-references]
GO: 0031731
TC: 1.C.85.1.1 1.C.85.1.7 1.C.85.1.9

[References]
Liu L et al. The human beta-defensin-1 and alpha-defensins are encoded by adjacent genes: two peptide families with differing disulfide topology share a common ancestry. Genomics 43:316-20 (1997) PMID:9268634
